A KEGG ortholog group

Reactions catalysed:
  4-Hydroxybutanoic acid + ATP + CoA <=> 4-Hydroxybutyryl-CoA + AMP + Diphosphate (R09279)

Pathways:
  Carbon fixation pathways in prokaryotes (map00720)
  Metabolic pathways (map01100)
  Microbial metabolism in diverse environments (map01120)
  Carbon metabolism (map01200)

Modules:
  Hydroxypropionate-hydroxybutylate cycle (M00375)

Functional classification:
  Enzymes > 6. Ligases > 6.2  Forming carbon-sulfur bonds > 6.2.1  Acid-thiol ligases > 6.2.1.40  this ortholog

This ortholog is 4-hydroxybutyrate---CoA ligase (AMP-forming).
KEGG ortholog K14466
EC: 6.2.1.40

Cross-references:
  COG: COG0365

References:
  Hawkins AS et al. Role of 4-hydroxybutyrate-CoA synthetase in the CO2 fixation cycle in thermoacidophilic archaea. J Biol Chem 288:4012-22 (2013) doi:10.1074/jbc.M112.413195
